phloretic acid
Homo sapiens, Comparative Toxicogenomics Database, MeSH C008869

Phloretic acid results in decreased expression of protein:
- PTGS2 (PMID 16177193)
